# 3-Fluorocatechol
KEGG compound C16472

Properties:
* Formula: C6H5FO2
* Exact mass: 128.0274
* Mol weight: 128.10

Reactions:
* 3-Fluorocyclohexadiene-cis,cis-1,2-diol-1-carboxylate + NAD+ <=> 3-Fluorocatechol + NADH + CO2 + H+ (R08111, EC 1.3.1.25)
* 3-Fluorocatechol + Oxygen <=> 2-Fluoro-cis,cis-muconate (R08114, EC 1.13.11.1)
* 6-Fluorocyclohexadiene-cis,cis-1,2-diol-1-carboxylate <=> 3-Fluorocatechol (R08123, EC 1.3.1.-)

Pathways:
* Fluorobenzoate degradation (map00364)
* Microbial metabolism in diverse environments (map01120)
* Degradation of aromatic compounds (map01220)

Cross-references:
* CAS: 363-52-0
* PubChem: 47205768
* PDB-CCD: 3FA[PDBj]
* NIKKAJI: J100.369K
